MNXR158608: HMR 3054

Reaction: 11 NADH + 12 acetyl-CoA + 11 H(+) + 6 H2O2 = (9Z,12Z,15Z,18Z,21Z)-tetracosapentaenoyl-CoA + 11 CoA + 6 O2 + 11 NAD(+) + 11 H2O
Mass and charge balanced.

The same reaction in each source database:
- BiGG HMR_3054 (HMR 3054): 12 Acetyl-CoA + 6 Hydrogen peroxide + 11 H+ + 11 Nicotinamide adenine dinucleotide - reduced = 11 Coenzyme A + 11 H2O H2O + 11 Nicotinamide adenine dinucleotide + 6 O2 O2 + Tetracosapentaenoyl coenzyme A, n-3
